# Deleted entry
EC 2.7.1.57
Class: Transferases > Transferring phosphorus-containing groups > Phosphotransferases with an alcohol group as acceptor

## Comment
  Deleted entry: mannitol kinase

## History
  EC 2.7.1.57 created 1972, deleted 1984
